STING and transplantation: can targeting this pathway improve outcomes?
STING and transplantation: can targeting this pathway improve outcomes?. Cameron S. Bader, et al. Blood. 2021 Apr 8;137(14):1871-1878. PMC8033456, F1

The STING pathway in NH and HCs: prospective contribution to transplant outcome. (A) Left: As a result of transplantation-related damage, dsDNA from host cells (eg, dendritic cells, epithelial cells) or viruses induce cyclic dinucleotide (CDN) production by cGAS which bind to and activate STING. Bacterial CDNs can also activate STING directly. Downstream of STING signaling, activation of IRF3 and NF-κB induce the production of cytokines, which regulate immune activation and reparative processes such as epithelial regeneration. Right: STING activation in the NH or hematopoietic compartments during SOT could increase T-cell responses against donor grafts. STING activation in the NH compartment during allo-HSCT increases aGVHD in MHC-matched transplant recipients; however, expression of STING in this compartment decreases aGVHD in MHC-mismatched transplant recipients. The potential role of STING in auto-HSCT is unclear. Promotion of epithelial repair in the GI tract and/or increased anti-pathogen T-cell responses could diminish recipient transplant-related mortality (TRM). Alternatively, increased cytokine production as a result of conditioning could elevate recipient TRM. (B) STING-targeted agents (see ) can be combined with tumor vaccination and checkpoint blockade to promote tumor-specific responses without exacerbating GVHD. Application of this strategy could be combined with prophylactic GVHD regimens involving posttransplant cyclophosphamide to reduce potential exacerbation of donor antihost alloreactivity in addition to direct cytotoxic effects on the tumor. EBV, Epstein-Barr virus.

Possible Homo sapiens genes, matched automatically to the figure's text: IRF3, CGAS, TBK1, APC, CTLA4, CD47
